Drug: Batimastat (USAN/INN)
KEGG drug D03061

[Properties]
Formula: C23H31N3O4S2
Exact mass: 477.1756
Mol weight: 477.64

[Efficacy]
Antineoplastic, Matrix metalloproteinase inhibitor

[Targets]
MMP2
MMP9

[Pathways of the targets]
Leukocyte transendothelial migration (hsa04670)
Pathways in cancer (hsa05200)

[Classification]
Target-based classification of drugs > Peptidases and inhibitors > Metallo peptidases > Family M10 > MMP2
Target-based classification of drugs > Peptidases and inhibitors > Metallo peptidases > Family M10 > MMP9

[Cross-references]
CAS: 130370-60-4
PubChem: 17397216
ChEBI: 195398
PDB-CCD: BAT[PDBj]
LigandBox: D03061
J-GLOBAL: J535.345I
